blm (ZFIN:ZDB-GENE-070702-5)
GO-CAM causal activity model. Organism: Danio rerio.

Annotated activities:
- blm acts causally upstream of or within negative regulation of mitotic recombination [PMID 17483412]